A drug group

[Class]
Anti-inflammatory
DG01955  Corticosteroid
DG02068  Glucocorticoid
Metabolizing enzyme substrate
DG01633  CYP3A/CYP3A4 substrate
DG02913  CYP3A4 substrate

The drug group described above: Fluticasone
KEGG drug group DG00420

[Members]
D07981  Fluticasone (INN)
D01708  Fluticasone propionate (JAN/USP)  <JP/US>
D06315  Fluticasone furoate (JAN/USAN/INN)  <JP/US>

[Comment]
ATC code: D07AC17 R01AD08 R01AD12 R03BA05 R03BA09
